Riboflavin biosynthesis in Burkholderia mallei (strain SAVP1)

Class: Cofactor biosynthesis

Sub-pathway: riboflavin from 2-hydroxy-3-oxobutyl phosphate and 5-amino-6-(D-ribitylamino)uracil
Step 1 of 2: 6,7-dimethyl-8-ribityllumazine synthase, gene ribH (BMASAVP1_A0763), UniProt A1V1K5, EC 2.5.1.78
  (2S)-2-hydroxy-3-oxobutyl phosphate + 5-amino-6-(D-ribitylamino)uracil = 6,7-dimethyl-8-(1-D-ribityl)lumazine + phosphate + 2 H2O + H(+) [RHEA:26152]
  Evidence for the pathway: by sequence model
